diacylglycerolhomoserine (16:0/18:1(9Z)) (cpd30252) in ModelSEED biochemistry

Formed in:
- S-Adenosyl-L-methionine + 1,2-Diacyl-sn-glycerol (1-hexadecanoyl,2-(9Z)-octadecenoyl, 16:0/18:1(9Z)) <=> H+ + 5-Methylthioadenosine + diacylglycerolhomoserine (16:0/18:1(9Z)) (rxn34842)
Consumed in:
- 3 S-Adenosyl-L-methionine + diacylglycerolhomoserine (16:0/18:1(9Z)) <=> 3 S-Adenosyl-homocysteine + 3 H+ + diacylglyceryl-N,N,N-trimethylhomoserine (16:0/18:1(9Z)) (rxn35136)